Fshb (MGI:MGI:95582)
GO-CAM causal activity model. Organism: Mus musculus.

Annotated activities:
- Fshb acts causally upstream of or within positive regulation of bone resorption [mutant phenotype: PMID 16630814]
- Fshb acts causally upstream of or within follicle-stimulating hormone signaling pathway (occurs in ovary follicle) [mutant phenotype: PMID 9020850]
- Fshb acts causally upstream of or within positive regulation of gene expression [direct assay: PMID 23242526]
- Fshb acts causally upstream of or within regulation of osteoclast differentiation [mutant phenotype: PMID 16630814]
- Fshb acts causally upstream of or within spermatogenesis [genetic interaction: PMID 11459797]
- Fshb acts causally upstream of or within ovarian follicle development (results in development of ovary follicle) [mutant phenotype: PMID 9020850]
- Fshb acts causally upstream of or within Sertoli cell proliferation [mutant phenotype: PMID 11416011]
Other statements:
- Fshb (located in cytoplasm) [direct assay: PMID 24739304]